1-(9Z,12Z)-octadecadienoyl-sn-glycero-3-phosphate (cpd40477) in ModelSEED biochemistry

formula C21H37O7P, charge -2; SMILES CCCCC/C=C\C/C=C\CCCCCCCC(=O)OC[C@@H](O)COP(=O)([O-])[O-]; InChIKey ZQTAMPRZFOOEEP-KKFOGOCZSA-L

Synonyms: (2R)-2-hydroxy-3-[(9Z,12Z)-octadeca-9,12-dienoyloxy]propyl phosphate; 1-(9Z,12Z)-octadecadienoyl-sn-glycero-3-phosphate(2-); 1-linoleoyl-GPA; 1-linoleoyl-GPA (18:2); GPA(18:2); LPA(18:2); LPA(18:2/0:0); PA(18:2)

ChEBI 74547

Formed in:
- Glycerol-3-phosphate + Linoleoyl-CoA <=> CoA + 1-(9Z,12Z)-octadecadienoyl-sn-glycero-3-phosphate (rxn50629)
- H2O + 1-Linoleoylglycerophosphocholine => H+ + Choline + 1-(9Z,12Z)-octadecadienoyl-sn-glycero-3-phosphate (rxn51326)
Consumed in:
- Oleoyl-CoA + 1-(9Z,12Z)-octadecadienoyl-sn-glycero-3-phosphate <=> CoA + 1-(9Z,12Z)-octadecadienoyl-2-(9Z)-octadecenoyl-sn-glycero-3-phosphate (rxn50615)